Candidate Homo sapiens genes, from OCR of the figure and alias matching: LTBP1, TGFBR2, TGFBR1

Caption: Illustration of the multiple signalling pathways for TGF-β in the VSMC In the normal state, TGF-β is sequestered by microfibrils, bound to fibrillin-1 through LTBP-1 and fibulin-4 interactions, until its required release. Mechanical stimuli encourage MAGP-1 to competitively bind fibrillin-1, inhibiting binding of the TGF-β/LTBP-1 complex (LLC). Once released, free active TGF-β can interact with its cell surface receptors, binding to the TGF-βR heterodimer and activating the canonical pathway (Smad) or non-canonical pathway (MAPK/ ERK) in the correct ratio, resulting in balanced activation of transcription factors. Pathological levels of free active TGF-β disrupts the homeostatic balance between the two pathways to favour signalling through the non-canonical pathway. (Adapted from (Ramirez and Sakai ; Jeremy et al. )
Paper: Molecular mechanisms of inherited thoracic aortic disease – from gene variant to surgical aneurysm. Elizabeth Robertson, et al. Biophys Rev. 2015 Mar;7(1):105-115. PMC5425748, F2
Pathway figure: Illustration of the multiple signalling pathways for TGFB in the VSMC In the normal state, TGFB is sequestered by microfibrils, bound to fibrillin-1 through LTBP-1 and fibulin-4 interactions, until its required release
